TRPC6 (transient receptor potential cation channel, subfamily C, member 6)
Signalling relations curated in SPIKE. Organism: Homo sapiens.

Interacts with: MX1 (Y2H) [PMID 15757897, 17145710]; FYN (IP) [PMID 16713569]